Thioridazine (cpd30671) in ModelSEED biochemistry

formula C21H26N2S2, charge 0, mass 370.0

Formed in:
- Thioridazine [inside] <=> Thioridazine [outside] (rxn39210)